One subsystem of iG2583_1286, a genome-scale metabolic model of Escherichia coli O55:H7 str. CB9615: 384 reactions.

Boundary reactions, extracellular space, leaves the system: D-Alanyl-D-alanine; Allantoin; AMP; N-Acetyl-D-glucosamine(anhydrous)N-Acetylmuramic acid; Fumarate; D-Allose; L-Arabinose; L-Alanine; Arbutin; Fusidic acid; Aerobactin minus Fe3; Aerobactin; D-Glucose 1-phosphate; L-Arginine; L-Ascorbate; Sn-Glycero-3-phosphocholine; L-Asparagine; Arsenite; Sn-Glycero-3-phosphoethanolamine; (R)-Propane-1,2-diol; L-Aspartate; Glycerophosphoglycerol; Biotin; Butyrate (n-C4:0); Butanesulfonate; (S)-Propane-1,2-diol; 1,4-alpha-D-glucan; 1,5-Diaminopentane; 2',3'-Cyclic AMP; 2',3'-Cyclic CMP; 2',3'-Cyclic GMP; 2',3'-Cyclic UMP; 2,3-diaminopropionate; Cobinamide; Cadmium; Cys Gly; Choline; N,N'-diacetylchitobiose; Citrate; Meso-2,6-Diaminoheptanedioate; 2-Dehydro-3-deoxy-D-gluconate; 3,4-Dihydroxyphenylacetaldehyde; Chloramphenicol; CMP; 3 AMP; Sn-Glycero-3-phospho-1-inositol; 3 CMP; Guanosine 3 phosphate; 3-hydroxycinnamic acid; Core oligosaccharide lipid A; Core oligosaccharide lipid A diphosphate; Glycerophosphoserine; Coprogen; Coprogen unloaded (no Fe(III)); 3-Hydroxypropanoate; 3-(3-hydroxy-phenyl)propionate; 3 UMP; 4-Aminobutanoate; 4-Hydroxyphenylacetaldehyde; L-Carnitine; D-Carnitine; 5-Dehydro-D-gluconate; 5-Methylthio-D-ribose; Cytosine; Cu+; D-Glucose 6-phosphate; Hydrogen cyanide; Cyanate; L-alanine-D-glutamate; L-alanine-D-glutamate-meso-2,6-diaminoheptanedioate; L-alanine-D-glutamate-meso-2,6-diaminoheptanedioate-D-alanine; L-alanine-L-glutamate; Acetate; D-Cysteine; L-Cysteine; D-Galactose; Cytidine; Acetoacetate; Acetaldehyde; N-Acetyl-D-galactosamine; Beta D-Galactose; N-Acetyl-D-galactosamine 1-phosphate; N-Acetyl-D-glucosamine; Deoxyadenosine; DAMP; N-Acetyl-D-glucosamine 1-phosphate; Alpha-D-Galactose 1-phosphate; N-Acetyl-D-mannosamine; Decanoate (n-C10:0); N-Acetylmuramate; DCMP; D-Galactarate; Deoxycytidine; Dodecanoate (n-C12:0); DGMP; Deoxyguanosine; N-Acetylneuraminate; 4-Amino-4-deoxy-L-arabinose modified core oligosaccharide lipid A; O-Acetyl-L-serine; Adenine; Adenosine; Adenosylcobalamin; Dihydroxyacetone; DIMP C10H12N4O7P; Silver; D-Galactonate; Agmatine; 2-Oxoglutarate; Beta-Alanine; Deoxyinosine; Dimethyl sulfide; L-Galactonate; Dimethyl sulfoxide; Dopamine; D-Alanine; Galactitol; Doxorubicin; D-Galacturonate; DTMP; DUMP; D-Mannose; D-Mannose 6-phosphate; 2(alpha-D-Mannosyl)-D-glycerate; Deoxyuridine; D-Glucosamine; (enterobacterial common antigen)x4 core oligosaccharide lipid A; Phosphoethanolamine KDO(2)-lipid (A); Enterochelin; Melibiose; Methanol; D-Methionine; Ethanolamine; Ethanesulfonate; Ethanol; L-Methionine; L-methionine-R-sulfoxide; L-Methionine Sulfoxide; D-Fructose 6-phosphate; D-Glucosamine 6-phosphate; Formaldehyde; Minocycline; Gamma-butyrobetaine; Fe(III)dicitrate; Ferric 2,3-dihydroxybenzoylserine; Myo-Inositol hexakisphosphate; S-Methyl-L-methionine; D-Mannitol; Fe(III)hydroxamate; GDP; Fe(III)hydoxamate, unloaded.

Boundary reactions, extracellular space, leaves the system: Ferrichrome; Ferrichrome minus Fe(III); Methanesulfonate; Nitrous oxide; Fe-enterobactin; Nicotinate; Generic ferrioxamine-Fe-III; Ferroxamine minus Fe(3); Formate; D-Gluconate; D-Fructose; Fructoselysine; D-Fructuronate; L-Fucose; NMN; Nitric oxide; Nitrite; Nitrate; Novobiocin; D-Glucarate; (O16 antigen)x4 core oligosaccharide lipid A; Superoxide anion; Trimethylamine; Trimethylamine N-oxide; Octadecanoate (n-C18:0); D-Glucuronate; Octadecenoate (n-C18:1); Trehalose; L-Tryptophan; D-Glucuronate 1-phosphate; Thiosulfate; Octanoate (n-C8:0); Ornithine; Tetradecanoate (n-C14:0); Orotate; Tetradecenoate (n-C14:1); L-Glutamine; Tetracycline; Phenylacetaldehyde; Phenethylamine; L-Glutamate; L-Phenylalanine; Protoheme; Tyramine; L-Tyrosine; (R)-Pantothenate; Propionate (n-C3:0); Propanal; Phosphotyrosine; UDP-N-acetyl-D-glucosamine; UDP-N-acetyl-D-galactosamine; Phenylpropanoate; Phosphonate; UDPglucose; Glycine; UDPgalactose; UDP-D-glucuronate; L-Proline; L-Prolinylglycine; Psicoselysine; D-Glyceraldehyde; O-Phospho-L-serine; Putrescine; UMP; Uracil; Glycine betaine; Urea; Pyridoxamine; Uridine; Pyridoxal; Glycerol; Pyridoxine; L-Valine; Xanthine; Pyruvate; (R)-Glycerate; Quinate; Alpha-D-Ribose 5-phosphate; Xanthosine 5'-phosphate; Xanthosine; D-Xylose; Glycerol 2-phosphate; L-Xylulose; Rifampin; D-Ribose; L-Rhamnose; D-Sorbitol; D-Serine; L-Serine; Shikimate; Glycerol 3-phosphate; Sulfur dioxide; Sulfite; Glycolate; GMP; Spermidine; Succinate; Guanosine; Sucrose; Sulfoacetate; D-tartrate; L-tartrate; Taurine; Thiocyanate; Thiamin; L-Threonine; L-Threonine O-3-phosphate; Thymine; Oxidized glutathione; Thymidine; Reduced glutathione; GTP; Guanine; Hydrogen; Hydrogen peroxide; Hydrogen sulfide; Hepta-acylated core oligosaccharide lipid A (E. coli); Hepta-acylated KDO(2)-lipid (A); Hexadecanoate (n-C16:0); Hexadecenoate (n-C16:1); Mercury charged 2; L-Histidine; L-Homoserine; Hexanoate (n-C6:0); Hypoxanthine; L-Idonate; L-Isoleucine; IMP; Indole; Myo-Inositol; Inosine; Isethionic acid; KDO(2)-lipid IV(A); D-Lactate; L-Lactate; Lactose; L-Leucine; KDO(2)-lipid (A); Cold adapted KDO(2)-lipid (A); Lipoate; L-Lysine; L-Lyxose; D-Malate; L-Malate; Maltose; Maltohexaose; Maltopentaose; Maltotriose; Maltotetraose; Ferrioxamine-E-fe.

Boundary reactions, extracellular space, leaves the system: Ferrioxamine-E; Phosphoenolpyruvate; 2-3-dihydroxybenzoylserine trimer; Tetrathionate; Salmochelin-S4; D-Tagatose; Oxaloacetate; Salmochelin-S2-Fe-III; L Cystine; 2-3-dihydroxybenzoylserine trimer-Fe-III; Deoxyribose; 4-Hydroxyphenylacetate; Ferrioxamine-B-fe; Salmochelin-S4-Fe-III; D-Glycerate 2-phosphate; 4-Aminobenzoate; Cis-Aconitate; Formamide; Membrane LPS mixture; Salmochelin-SX; 2-Aminoethylphosphonate; Isocitrate; Salmochelin-S2; Ferrioxamine-B; Tricarballylate; Trithionate; 4-Hydroxy-L-threonine; O-antigen-x20-core-oligosaccharide-lipid-A; Residual-atoms-of-reaction-DMBZIDSYN; Iron; KO-KDO-LIPID A; N Ribosylnicotinamide; 3 Hydroxyphenylacetic acid; Aminoimidazole-riboside; 4 Hydroxyphenylacetic acid; 1-deoxy-D-xylulose; 3-Phospho-D-glycerate; 3 Nitrotyramine; 6 Aminopenicillanic acid; Undecaprenyl diphosphate galactose-rhamnose-mannose-abequose; Ferrioxamine-G-fe; Penicillin G; Undecaprenyl diphosphate galactose-rhamnose-mannose-abequose-acetyl; Phenylacetic acid; L-gulonate; Salicin; D Galactosamine; Raffinose; O6 antigen x4 core oligosaccharide lipid A; Ferrioxamine-G; D Arabinose; Diacetyl C4H6O2; R R 2 3 Butanediol C4H10O2; 1,3-Propanediol; Ribitol; Cellobiose; Benzoate; D-Arabitol.

Boundary reactions, extracellular space, both ways: Calcium; Cob(I)alamin; Chloride; CO2; Co2+; Copper; Fe2+; Magnesium; Iron (Fe3+); Manganese; Molybdate; Sodium; D-Glucose; Ammonium; Nickel; O2; Tungstate; Phosphate; Zinc; Selenate; Selenite; Sulfate; H+; H2O; Potassium.

Boundary reactions, extracellular space, closed by default: Chitobiose.

Subsystem: Extracellular exchange